MNXR149082: tetradecanoyl-[acp]:NAD+ trans-2-oxidoreductase

Reaction: NADH (MNXM10) + trans-Tetradec-2-enoyl-[acp] (MNXM728722) = myristoyl-[acyl-carrier protein] (MNXM728548) + NAD(+) (MNXM8)
Not balanced or not checked.
Compounds:
- NADH (MNXM10; chebi:57945), C21H27N7O14P2, charge -2, SMILES NC(=O)C1=CN([C@@H]2O[C@H](COP(=O)([O-])OP(=O)([O-])OC[C@H]3O[C@@H](N4C=NC5=C4N=CN=C5N)[C@H](O)[C@@H]3O)[C@@H](O)[C@H]2O)C=CC1
- trans-Tetradec-2-enoyl-[acp] (MNXM728722; chebi:10735), C14H25OS*, charge 0, SMILES [*]SC(=O)/C=C/CCCCCCCCCCC
- myristoyl-[acyl-carrier protein] (MNXM728548; chebi:50651), C14H27OS*, charge 0, SMILES [*]SC(=O)CCCCCCCCCCCCC
- NAD(+) (MNXM8; chebi:57540), C21H26N7O14P2, charge -1, SMILES NC(=O)C1=CC=C[N+]([C@@H]2O[C@H](COP(=O)([O-])OP(=O)([O-])OC[C@H]3O[C@@H](N4C=NC5=C4N=CN=C5N)[C@H](O)[C@@H]3O)[C@@H](O)[C@H]2O)=C1
EC numbers: 1.3.1.9 (enoyl-[acyl-carrier-protein] reductase (NADH)); 2.3.1.-

The same reaction in each source database:
- KEGG R04966 (tetradecanoyl-[acp]:NAD+ trans-2-oxidoreductase): Tetradecanoyl-[acp] + NAD+ <=> trans-Tetradec-2-enoyl-[acp] + NADH + H+
